Organism: Escherichia coli K-12 MG1655
Source: EcoCyc 27.1

Reactions in order:
1. β-L-lyxopyranose <=> L-xylulose (EC 5.1.3)
   enzyme: L-lyxose isomerase, encoded by rhaA (b3903); Km β-L-lyxopyranose 5000 µM; evidence: experimental, PMID 1650346
2. L-xylulose + ATP => H+ + L-xylulose 5-phosphate + ADP (EC 2.7.1.53)
   enzyme: L-xylulose kinase, encoded by lyxK (b3580); cofactors: Mg2+; activated by glutathione; inhibited by ATP; Km ATP 400 µM, L-xylulose 800 µM; kcat L-xylulose 120 /s; evidence: experimental, PMID 7961955, 11741871
3. L-xylulose 5-phosphate => L-ribulose 5-phosphate (EC 5.1.3.22)
   enzyme: L-xylulose 5-phosphate 3-epimerase, encoded by sgbU (b3582); evidence: computational, PMID 10913097
   enzyme: L-ribulose-5-phosphate 3-epimerase, encoded by ulaE (b4197); evidence: experimental, PMID 11741871
4. L-ribulose 5-phosphate <=> D-xylulose 5-phosphate (EC 5.1.3.4)
   enzyme: L-ribulose-5-phosphate 4-epimerase, encoded by ulaF (b4198); evidence: experimental, PMID 11741871
   enzyme: L-ribulose-5-phosphate 4-epimerase, encoded by araD (b0061); cofactors: Zn2+; Km L-ribulose 5-phosphate 47 µM, L-ribulose 5-phosphate 47.1 µM, L-ribulose 5-phosphate 87 µM; kcat L-ribulose 5-phosphate 17.3 /s, L-ribulose 5-phosphate 19.4 /s, L-ribulose 5-phosphate 20.4 /s; evidence: experimental, PMID 9548961, 10769138, 10769139, 11732896. Note: The enzyme was first purified from E. coli B/r [PMID 4879898].  The equilibrium constant is 1.2, in favor of the D-xylulose-5-phosphate epimer [PMID 9548961].  The data from [PMID 10769139] and [PMID 11732896] are for E. coli B/r.
   enzyme: L-ribulose-5-phosphate 4-epimerase, encoded by sgbE (b3583); evidence: experimental, PMID 10913097, 11741871

Genes (7): rhaA, lyxK, sgbU, ulaE, ulaF, araD, sgbE

The pathway described above is: L-lyxose degradation

Identifier: LYXMET-PWY
Synonyms: L-lyxose metabolism
Pathway class: Sugar Degradation
Linked pathways: D-xylulose 5-phosphate -> pentose phosphate pathway (non-oxidative branch) I; β-L-lyxopyranose -> transport of rhamnose
Evidence: experimental

Summary:
L-lyxose is an uncommon sugar in nature, and wild-type E. coli can not utilize it as a sole source of carbon and energy. However, mutations can arise that allow E. coli to metabolize L-lyxose through the use of enzymes of the rhamnose, arabinose and 2,3-diketo-L-gulonate systems. 

L-lyxose enters the cell through the rhaT-encoded rhamnose transporter. It is then isomerized to L-xylulose by L-rhamnose isomerase. 

Two types of mutations then allow further utilization of L-xylulose. Not shown here, a mutated from of L-rhamnulose kinase can phosphorylate L-xylulose, yielding L-xylulose-1-phosphate. Further metabolism to dihydroxyacetone phosphate and glycolate occurs through the rhamnulose-1-phosphate aldolase and aldehyde dehydrogenase A, NAD-linked enzymes. These products can enter glycolate degradation and glycolysis [PMID 1650346]. 

As shown here, L-xylulose can be phosphorylated by L-xylulose kinase in a mutant in which YiaJ, the repressor for the yiaKLMNO-lyxK-sgbHUE operon, has been disrupted [PMID 7961955]. L-xylulose-5-phosphate is then further metabolized by putative L-xylulose 5-phosphate 3-epimerase (so far only a predicted function) and either of two L-ribulose 5-phosphate 4-epimerases (SgbE or AraD) to D-xylulose-5-phosphate, which then enters the pentose phosphate pathway (non-oxidative branch) I [PMID 9525947, 10913097].

The enzymes of L-rhamnose degradation I and L-arabinose degradation I are inducible by L-lyxose as well [PMID 1650346, 10913097].

Review: Mayer, C. and W. Boos, Hexose/Pentose and Hexitol/Pentitol Metabolism, EcoSal Module 3.4.1
